MNXR186627: reaction in the MetaNetX namespace

Reaction: a 14alpha-methyl steroid + 3 Reduced flavin + 3 O2 = a Delta(14) steroid + formate + 3 Flavin + 4 H2O
Not balanced or not checked.
Compounds:
- a 14alpha-methyl steroid (MNXM114609; chebi:138029), C20H33*, charge 0, SMILES [*]C1CC[C@@]2(C)C3CCC4CCCCC4(C)C3CCC12C
- Reduced flavin (MNXM728242; seedM:cpd21035), C12H11N4O2*, charge 0, SMILES [*]N1C2=CC(C)=C(C)C=C2NC2C(=O)NC(=O)N=C21
- O2 (MNXM735438; chebi:15379), O2, charge 0, SMILES O=O
- a Delta(14) steroid (MNXM114633; chebi:138031), C19H29*, charge 0, SMILES [*]C1CC=C2C3CCC4CCCCC4(C)C3CCC21C
- formate (MNXM39; chebi:15740), CHO2, charge -1, SMILES [H]C(=O)[O-]
- Flavin (MNXM729101; seedM:cpd11630), C12H9N4O2*, charge 0, SMILES [*]N1C2=CC(C)=C(C)C=C2N=C2C(=O)NC(=O)N=C21
- H2O (WATER; mnx:WATER), H2O, charge 0, SMILES [H]O[H]

The same reaction in each source database:
- ModelSEED rxn45992: 3 O2 + 3 Reduced flavin + 14-alpha-methylsteroids = 4 H2O + Formate + 4 H+ + 3 Flavin + Delta-14-steroids
